EC 3.6.1.39: thymidine-triphosphatase

Reaction catalysed:
- dTTP + H2O = dTDP + phosphate + H(+)
Comments:
- Also acts, more slowly, on dUTP and UTP.
Class: Hydrolases (EC 3.-.-.-) > Acting on acid anhydrides (EC 3.6.-.-) > In phosphorus-containing anhydrides (EC 3.6.1.-)
Rhea reactions: dTTP + H2O = dTDP + phosphate + H(+) (RHEA:19013)
